Left side:
- L-glutamine [L-glutamine zwitterion] (inside): CHEBI:58359; formula C5H10N2O3, charge 0; SMILES NC(=O)CC[C@H]([NH3+])C(=O)[O-]
- L-methionine [L-methionine zwitterion] (outside): CHEBI:57844; formula C5H11NO2S, charge 0; SMILES CSCC[C@H]([NH3+])C(=O)[O-]
- Na(+) [sodium(1+)] (outside): CHEBI:29101; formula Na, charge 1; SMILES [Na+]
Right side:
- L-glutamine [L-glutamine zwitterion] (outside): CHEBI:58359; formula C5H10N2O3, charge 0; SMILES NC(=O)CC[C@H]([NH3+])C(=O)[O-]
- L-methionine [L-methionine zwitterion] (inside): CHEBI:57844; formula C5H11NO2S, charge 0; SMILES CSCC[C@H]([NH3+])C(=O)[O-]
- Na(+) [sodium(1+)] (inside): CHEBI:29101; formula Na, charge 1; SMILES [Na+]
Reaction SMILES (left to right): NC(=O)CC[C@H]([NH3+])C(=O)[O-].CSCC[C@H]([NH3+])C(=O)[O-].[Na+]>>NC(=O)CC[C@H]([NH3+])C(=O)[O-].CSCC[C@H]([NH3+])C(=O)[O-].[Na+]
Status: approved, transport across a membrane, chemically balanced.

Enzymes curated in Swiss-Prot (6 proteins, 6 organisms):
- Homo sapiens (Human): SLC1A5, Neutral amino acid transporter B(0) (Q15758; experimental; PMID:23756778)
- Bos taurus (Bovine): SLC1A5, Neutral amino acid transporter B(0) (Q95JC7; by similarity)
- Macaca fascicularis (Crab-eating macaque) (Cynomolgus monkey): SLC1A5, Neutral amino acid transporter B(0) (Q4R8W8; by similarity)
- Mus musculus (Mouse): Slc1a5, Neutral amino acid transporter B(0) (P51912; by similarity)
- Oryctolagus cuniculus (Rabbit): SLC1A5, Neutral amino acid transporter B(0) (O19105; by similarity)
- Rattus norvegicus (Rat): Slc1a5, Neutral amino acid transporter B(0) (D3ZJ25; by similarity)

Literature: PMID:23756778

These participants make up RHEA:70875: L-glutamine(in) + L-methionine(out) + Na(+)(out) = L-glutamine(out) + L-methionine(in) + Na(+)(in)
